Neoabietic acid (cpd08687) in ModelSEED biochemistry

formula C20H29O2, charge -1, mass 301.0; SMILES CC(C)=C1C=C2CCC3[C@](C)(C(=O)[O-])CCC[C@]3(C)[C@H]2CC1; InChIKey KGMSWPSAVZAMKR-RMGPQRKISA-M

KEGG C11889; MetaCyc CPD-8712

Formed in:
- Neoabietal => Neoabietic acid (rxn04232)
- NADPH + O2 + neoabietadienal => H2O + NADP + Neoabietic acid (rxn24979, EC 1.14.13.-)